Uridylate kinase (pyrH, b0171, UniProt P0A7E9); also called UK, Uridine monophosphate kinase, UMP kinase, UMPK

Organism: Escherichia coli K-12 MG1655
EC: 2.7.4.22
Location: Cytoplasm.
General function: Involved in cellular amino acid biosynthetic process
Specific function: Catalyzes the reversible phosphorylation of UMP to UDP, with ATP as the most efficient phosphate donor

Reactions:
Uridine 5'-monophosphate + Adenosine triphosphate => Adenosine diphosphate + Uridine 5'-diphosphate + ADP

Metabolites:
Adenosine triphosphate; ADP; Uridine 5'-diphosphate; Uridine 5'-monophosphate

Gene Ontology:
Component: cell part; cytoplasm; intracellular part
Function: catalytic activity; phosphotransferase activity, phosphate group as acceptor; transferase activity; transferase activity, transferring phosphorus-containing groups; UMP kinase activity; uridylate kinase activity
Process: cellular amino acid and derivative metabolic process; cellular amino acid biosynthetic process; cellular amino acid metabolic process; cellular metabolic process; cellular nitrogen compound metabolic process; metabolic process; nitrogen compound metabolic process; nucleobase, nucleoside and nucleotide metabolic process; nucleobase, nucleoside, nucleotide and nucleic acid metabolic process; nucleoside phosphate metabolic process; nucleotide metabolic process; pyrimidine nucleotide biosynthetic process; pyrimidine nucleotide metabolic process

References:
PMID 9278503, PMID 15857829, PMID 9457846, PMID 17210578, PMID 8202364, PMID 16738553, PMID 9922246, PMID 7711027, PMID 8190075, PMID 1447125